Organism: Saccharomyces cerevisiae (strain ATCC 204508 / S288c) (Baker's yeast)

Sub-pathway: dimethylallyl diphosphate from isopentenyl diphosphate
Step 1 of 1: Isopentenyl-diphosphate delta-isomerase, gene IDI1 (YPL117C), UniProt P15496, EC 5.3.3.2
  isopentenyl diphosphate => dimethylallyl diphosphate [RHEA:23284] PMID:2223785, PMID:2681212, PMID:7908830
  Cofactors: Mg(2+)
  Regulation: 3,4-epoxy-l-butenyl diphosphate and 3-(fluoromethyl)-3-butenyl diphosphate (FIPP) act as specific active site-directed inhibitors of IP Pisomerase.
  Location: Cytoplasm
  Evidence for the pathway: experimental (PMID:2223785, PMID:2681212, PMID:7908830)

Pathway: dimethylallyl diphosphate biosynthesis (isoprenoid biosynthesis) in Saccharomyces cerevisiae (strain ATCC 204508 / S288c) (Baker's yeast).
